# (Gal)2 (GalNAc)1 (GlcNAc)2 (LFuc)1
KEGG glycan G03046

[Properties]
* Mass: 1098
* Composition: (Gal)2 (GalNAc)1 (GlcNAc)2 (LFuc)1

[Cross-references]
* CCSD
* GlyTouCan: G10818TP
* JCGGDB: JCGG-STR009921
